# L20_leader regulon

Organism: Pediococcus pentosaceus ATCC 25745
Source: RegPrecise 3
Regulator type: RNA regulatory element
Size: 3 genes in 1 operons
Method: comparative genomics reconstruction; positions are relative to the first gene's start codon

Regulated operons:
- infC-rpmI-rplT. Element: AGAAAAAGCAGAAGC... at -168 (score 70.7). Genes: infC (PEPE_0699): Translation initiation factor 3; rpmI (PEPE_0700): LSU ribosomal protein L35p; rplT (PEPE_0701): LSU ribosomal protein L20p.

Biological process: Ribosome biogenesis
Regulator family: RF00558
Regulog: L20_leader - Lactobacillaceae
